Crct1 (MGI:MGI:1921425)
GO-CAM causal activity model. Organism: Mus musculus.

Annotated activities:
- Crct1 has protein binding; input Krtap4-6 [physical interaction: PMID 11591653]